OptFlux repository model iAL1006: beta-Alanine metabolism
Organism: an organism that the file does not name
7 reactions and 11 genes.

1. 5,6-dihydrouracil:NADP+ oxidoreductase, EC 1.3.1.2
   NADPH_C21H30N7O17P3 + uracil_C4H4N2O2 -> 5,6-dihydrouracil_C4H6N2O2 + NADP(+)_C21H28N7O17P3  (cytosol)

2. 5,6-dihydrouracil amidohydrolase, EC 3.5.2.2
   H2O_H2O + 5,6-dihydrouracil_C4H6N2O2 -> N-carbamoyl-beta-alanine_C4H8N2O3  (cytosol)
   Genes: Pc22g20690

3. N-carbamoyl-beta-alanine amidohydrolase, EC 3.5.1.6
   H2O_H2O + N-carbamoyl-beta-alanine_C4H8N2O3 -> NH3_H3N + beta-alanine_C3H7NO2 + CO2_CO2  (cytosol)
   Genes: Pc22g02460 or Pc22g06660

4. 4-aminobutanal:NAD+ 1-oxidoreductase, EC 1.2.1.3
   H2O_H2O + 4-aminobutanal_C4H9NO + NAD(+)_C21H27N7O14P2 -> NADH_C21H29N7O14P2 + gamma-aminobutyrate_C4H9NO2  (cytosol)
   Genes: (((((Pc06g00180 or Pc12g13660) or Pc14g01040) or Pc14g01080) or Pc16g05830) or Pc20g02350) or Pc21g22810

5. NAD-dependent aldehyde dehydrogenase, EC 1.2.1.3
   H2O_H2O + lactaldehyde_C3H6O2 + NAD(+)_C21H27N7O14P2 <-> (S)-lactate_C3H6O3 + NADH_C21H29N7O14P2  (cytosol)
   Genes: (((((Pc06g00180 or Pc12g13660) or Pc14g01040) or Pc14g01080) or Pc16g05830) or Pc20g02350) or Pc21g22810

6. 3-aminopropanal:NAD+ oxidoreductase, EC 1.2.1.3
   H2O_H2O + NAD(+)_C21H27N7O14P2 + 3-aminopropanal_C3H7NO -> NADH_C21H29N7O14P2 + beta-alanine_C3H7NO2  (cytosol)
   Genes: Pc06g00180 or Pc12g13660

7. NAD-dependent aldehyde dehydrogenase, EC 1.2.1.3
   NAD(+)_C21H27N7O14P2 + H2O_H2O + lactaldehyde_C3H6O2 <-> NADH_C21H29N7O14P2 + (S)-lactate_C3H6O3  (mitochondria)
   Genes: ((Pc06g00180 or Pc14g01040) or Pc14g01080) or Pc22g24860